Reaction: O2 + 2 Long-chain alcohol <-> 2 H2O + 2 Long-chain aldehyde (SABIO-RK)
KEGG Reaction: R00041